One subsystem of iCN718, a genome-scale metabolic model of Acinetobacter baumannii AYE: 1 reaction.

- Benzoate [extracellular space] -> Benzoate [cytosol]. Benzoate transport (diffusion), no gene assigned.

Subsystem: BZ transport